Fatty acid oxidation in Homo sapiens (part 3 of 8)
Subsystem of Recon3D flux-consistent model, a genome-scale metabolic model of Homo sapiens, version 3.01. It holds 961 reactions and 90 genes.

265. Isomerization (C12:3), Mitochondrial (FAOXC123m)
   3,6,9-Dodecatrienoyl Coenzyme A → 2,6,9-Dodecatrienoyl Coenzyme A  (mitochondrion)
   Genes: ECI1
   Note: cis-delta3->trans-delta2 isomerase

266. Fatty Acid Beta Oxidation (C12:3->C10:2), Mitochondrial (FAOXC123C102m)
   Water + Nicotinamide Adenine Dinucleotide + Coenzyme A + 2,6,9-Dodecatrienoyl Coenzyme A → Proton + Nicotinamide Adenine Dinucleotide - Reduced + Acetyl Coenzyme A + 4,7-Decadienoyl Coenzyme A  (mitochondrion)
   Genes: ECHS1 and HADH and ACAA2
   Evidence: PMID 20195903, 20490924

267. Fatty Acid Beta Oxidation (C10:2->C10:3), Mitochondrial (FAOXC102C103m)
   Flavin Adenine Dinucleotide Oxidized + 4,7-Decadienoyl Coenzyme A → Flavin Adenine Dinucleotide Reduced + 2,4,7-Decatrienoyl Coenzyme A  (mitochondrion)
   Genes: ACADM
   Evidence: PMID 15337167

268. Fatty Acid Beta Oxidation (C10:3->C10:2), Mitochondrial (FAOXC103C102m)
   Proton + Nicotinamide Adenine Dinucleotide Phosphate - Reduced + 2,4,7-Decatrienoyl Coenzyme A → Nicotinamide Adenine Dinucleotide Phosphate + 3,7-Decadienoyl Coenzyme A  (mitochondrion)
   Genes: DECR1
   Evidence: PMID 7818482
   Note: 2,4-dienoyl coA reductase

269. Isomerization (C10:2), Mitochondrial (FAOXC102m)
   3,7-Decadienoyl Coenzyme A → 2,7-Decadienoyl Coenzyme A  (mitochondrion)
   Genes: ECI1
   Note: cis-delta3->trans-delta2 isomerase

270. Fatty Acid Beta Oxidation (C10:2->C8:1), Mitochondrial (FAOXC102C81m)
   Water + Nicotinamide Adenine Dinucleotide + Coenzyme A + 2,7-Decadienoyl Coenzyme A → Proton + Nicotinamide Adenine Dinucleotide - Reduced + Acetyl Coenzyme A + 5-Octenoyl Coenzyme A  (mitochondrion)
   Genes: ECHS1 and HADH and ACAA2
   Evidence: PMID 20195903, 20490924

271. Fatty Acid Beta Oxidation (C8:1->C6:1), Mitochondrial (FAOXC81C61m)
   Water + Nicotinamide Adenine Dinucleotide + Coenzyme A + Flavin Adenine Dinucleotide Oxidized + 5-Octenoyl Coenzyme A → Proton + Nicotinamide Adenine Dinucleotide - Reduced + Acetyl Coenzyme A + Flavin Adenine Dinucleotide Reduced + 3-Hexenoyl Coenzyme A  (mitochondrion)
   Genes: ACADM and ECHS1 and HADH and ACAA2
   Evidence: PMID 20195903, 20490924

272. Isomerization (C6:1), Mitochondrial (FAOXC61m)
   3-Hexenoyl Coenzyme A → Trans-Hex-2-Enoyl Coenzyme A  (mitochondrion)
   Genes: ECI1
   Note: cis-delta3->trans-delta2 isomerase

273. Enoyl Coenzyme A Hydratase (HMR_9719), EC 4.2.1.17, 1.1.1.35, 1.1.1.211, 1.3.8.7, 1.3.8.8, 1.3.8.9, 2.3.1.16
   8 Water + 8 Nicotinamide Adenine Dinucleotide + 8 Coenzyme A + 4 Flavin Adenine Dinucleotide Oxidized + Stearidonoyl Coenzyme A → 8 Proton + 8 Nicotinamide Adenine Dinucleotide - Reduced + 9 Acetyl Coenzyme A + 4 Flavin Adenine Dinucleotide Reduced  (mitochondrion)
   Genes: ACAA1 or HSD17B10 or ACADVL or HADHA or ACADL or ACADM or ECHS1 or HADHB or HADH or ACAA2 or ACAD9

274. Beta Oxidation of Long Chain Fatty Acid (Odd Chain) (FAOXC150m), EC 1.3.99.3
   6 Water + 6 Nicotinamide Adenine Dinucleotide + 6 Coenzyme A + 6 Flavin Adenine Dinucleotide Oxidized + Pentadecanoyl Coenzyme A → 6 Proton + 6 Nicotinamide Adenine Dinucleotide - Reduced + 6 Acetyl Coenzyme A + Propanoyl Coenzyme A + 6 Flavin Adenine Dinucleotide Reduced  (mitochondrion)
   Genes: ACADS or ACADM
   Evidence: PMID 2565344
   Note: by extension from even chain lumped FAO - should double-check stoich in future NJ

275. Acetyl Coenzyme A C-Acyltransferase (RE3190M), EC 2.3.1.16
   Coenzyme A + 3-Oxo-(2S)-Methylisocapryloyl Coenzyme A ⇌ Propanoyl Coenzyme A + 4-Methyl-Pentanoyl Coenzyme A  (mitochondrion)
   Genes: ACAA2 or HADHB or HADHA
   Evidence: PMID 10407780, 9469587, 9819701

276. RE3186M, EC 1.3.99.3
   Flavin Adenine Dinucleotide Oxidized + 4-Methyl-Pentanoyl Coenzyme A ⇌ Flavin Adenine Dinucleotide Reduced + 4-Methyl-Trans-2-Pentenoyl Coenzyme A  (mitochondrion)
   Genes: ACADM or ACADL or ACADSB
   Evidence: PMID 10407780, 9469587, 9819701

277. Enoyl Coenzyme A Hydratase (RE3194M), EC 4.2.1.17
   Water + 4-Methyl-Trans-2-Pentenoyl Coenzyme A ⇌ 3(S)-Hydroxy-4-Methyl-Pentanoyl Coenzyme A  (mitochondrion)
   Genes: ECHS1 or HADHA or EHHADH or HADHB
   Evidence: PMID 10407780, 9469587, 9819701

278. 3-Hydroxyacyl Coenzyme A Dehydrogenase (RE3179M), EC 1.1.1.35
   Nicotinamide Adenine Dinucleotide + 3(S)-Hydroxy-4-Methyl-Pentanoyl Coenzyme A ⇌ Proton + Nicotinamide Adenine Dinucleotide - Reduced + 3-Oxo-4-Methyl-Pentanoyl Coenzyme A  (mitochondrion)
   Genes: HADHA or HSD17B4 or EHHADH or HADH or HSD17B10 or HADHB
   Evidence: PMID 10407780, 9469587, 9819701

279. Fatty Acid Beta Oxidation (C15->C13), Mitochondrial (FAOXC15C13m)
   Water + Nicotinamide Adenine Dinucleotide + Coenzyme A + Flavin Adenine Dinucleotide Oxidized + Pentadecanoyl Coenzyme A → Proton + Nicotinamide Adenine Dinucleotide - Reduced + Acetyl Coenzyme A + Flavin Adenine Dinucleotide Reduced + Tridecanoyl Coenzyme A  (mitochondrion)
   Genes: ACADVL and HADHA and HADHB
   Note: mitochondrial beta oxidation of odd chain fatty acids.

280. Fatty Acid Beta Oxidation (C13->C11), Mitochondrial (FAOXC13C11m)
   Water + Nicotinamide Adenine Dinucleotide + Coenzyme A + Flavin Adenine Dinucleotide Oxidized + Tridecanoyl Coenzyme A → Proton + Nicotinamide Adenine Dinucleotide - Reduced + Acetyl Coenzyme A + Flavin Adenine Dinucleotide Reduced + Undecanoyl Coenzyme A  (mitochondrion)
   Genes: ACADVL and HADHA and HADHB
   Note: mitochondrial beta oxidation of odd chain fatty acids.

281. Fatty Acid Beta Oxidation (C11->C9), Mitochondrial (FAOXC11C9m)
   Water + Nicotinamide Adenine Dinucleotide + Coenzyme A + Flavin Adenine Dinucleotide Oxidized + Undecanoyl Coenzyme A → Proton + Nicotinamide Adenine Dinucleotide - Reduced + Acetyl Coenzyme A + Flavin Adenine Dinucleotide Reduced + Nonanoyl Coenzyme A  (mitochondrion)
   Genes: ACADM and ECHS1 and HADH and ACAA2
   Note: mitochondrial beta oxidation of odd chain fatty acids.

282. Fatty Acid Beta Oxidation (C9->C7), Mitochondrial (FAOXC9C7m)
   Water + Nicotinamide Adenine Dinucleotide + Coenzyme A + Flavin Adenine Dinucleotide Oxidized + Nonanoyl Coenzyme A → Proton + Nicotinamide Adenine Dinucleotide - Reduced + Acetyl Coenzyme A + Flavin Adenine Dinucleotide Reduced + Heptanoyl Coenzyme A  (mitochondrion)
   Genes: ACADM and ECHS1 and HADH and ACAA2
   Note: mitochondrial beta oxidation of odd chain fatty acids.

283. Fatty Acid Beta Oxidation (C7->C5), Mitochondrial (FAOXC7C5m)
   Water + Nicotinamide Adenine Dinucleotide + Coenzyme A + Flavin Adenine Dinucleotide Oxidized + Heptanoyl Coenzyme A → Proton + Nicotinamide Adenine Dinucleotide - Reduced + Acetyl Coenzyme A + Flavin Adenine Dinucleotide Reduced + Pentanoyl Coenzyme A  (mitochondrion)
   Genes: ACADM and ECHS1 and HADH and ACAA2
   Note: mitochondrial beta oxidation of odd chain fatty acids.

284. Fatty Acid Beta Oxidation (C5->C3), Mitochondrial (FAOXC5C3x)
   Water + Nicotinamide Adenine Dinucleotide + Coenzyme A + Flavin Adenine Dinucleotide Oxidized + Pentanoyl Coenzyme A → Proton + Nicotinamide Adenine Dinucleotide - Reduced + Acetyl Coenzyme A + Propanoyl Coenzyme A + Flavin Adenine Dinucleotide Reduced  (mitochondrion)
   Genes: ACADS and ECHS1 and HADH and ACAA2
   Note: mitochondrial beta oxidation of odd chain fatty acids.

285. Medium-Chain Acyl Coenzyme A Dehydrogenase (HMR_3182), EC 1.3.8.7, 1.3.8.8, 1.3.8.9, 1.3.99.-
   Flavin Adenine Dinucleotide Oxidized + Pentadecanoyl Coenzyme A → Flavin Adenine Dinucleotide Reduced + (2E)-Pentadecenoyl Coenzyme A  (mitochondrion)
   Genes: ACADVL or ACADL or ACADM or ACAD9

286. Enoyl Coenzyme A Hydratase (HMR_3183), EC 4.2.1.17
   Water + (2E)-Pentadecenoyl Coenzyme A → 3-Hydroxypentadecanoyl Coenzyme A  (mitochondrion)
   Genes: HADHA or ECHS1

287. 3-Hydroxyacyl Coenzyme A Dehydrogenase (HMR_3184), EC 1.1.1.35, 1.1.1.211
   Nicotinamide Adenine Dinucleotide + 3-Hydroxypentadecanoyl Coenzyme A → Proton + Nicotinamide Adenine Dinucleotide - Reduced + 3-Oxopentadecanoyl Coenzyme A  (mitochondrion)
   Genes: HSD17B10 or HADHA or HADH

288. Acetyl Coenzyme A C-Acyltransferase (HMR_3185), EC 2.3.1.16, 1.1.1.211
   Coenzyme A + 3-Oxopentadecanoyl Coenzyme A → Acetyl Coenzyme A + Tridecanoyl Coenzyme A  (mitochondrion)
   Genes: HADHA or HADHB or ACAA2

289. Medium-Chain Acyl Coenzyme A Dehydrogenase (HMR_3186), EC 1.3.8.7, 1.3.8.8, 1.3.8.9, 1.3.99.-
   Flavin Adenine Dinucleotide Oxidized + Tridecanoyl Coenzyme A → Flavin Adenine Dinucleotide Reduced + (2E)-Tridecenoyl Coenzyme A  (mitochondrion)
   Genes: ACADVL or ACADL or ACADM or ACAD9

290. Enoyl Coenzyme A Hydratase (HMR_3187), EC 4.2.1.17
   Water + (2E)-Tridecenoyl Coenzyme A → 3-Hydroxytridecanoyl Coenzyme A  (mitochondrion)
   Genes: HADHA or ECHS1

291. 3-Hydroxyacyl Coenzyme A Dehydrogenase (HMR_3188), EC 1.1.1.35, 1.1.1.211
   Nicotinamide Adenine Dinucleotide + 3-Hydroxytridecanoyl Coenzyme A → Proton + Nicotinamide Adenine Dinucleotide - Reduced + 3-Oxotridecanoyl Coenzyme A  (mitochondrion)
   Genes: HSD17B10 or HADHA or HADH

292. Acetyl Coenzyme A C-Acyltransferase (HMR_3189), EC 2.3.1.16, 1.1.1.211
   Coenzyme A + 3-Oxotridecanoyl Coenzyme A → Acetyl Coenzyme A + Undecanoyl Coenzyme A  (mitochondrion)
   Genes: HADHA or HADHB or ACAA2

293. Medium-Chain Acyl Coenzyme A Dehydrogenase (HMR_3190), EC 1.3.8.7, 1.3.99.-
   Flavin Adenine Dinucleotide Oxidized + Undecanoyl Coenzyme A → Flavin Adenine Dinucleotide Reduced + (2E)-Undecenoyl Coenzyme A  (mitochondrion)
   Genes: ACADM or ACAD9

294. Enoyl Coenzyme A Hydratase (HMR_3191), EC 4.2.1.17
   Water + (2E)-Undecenoyl Coenzyme A → 3-Hydroxyundecanoyl Coenzyme A  (mitochondrion)
   Genes: HADHA or ECHS1

295. 3-Hydroxyacyl Coenzyme A Dehydrogenase (HMR_3192), EC 1.1.1.35, 1.1.1.211
   Nicotinamide Adenine Dinucleotide + 3-Hydroxyundecanoyl Coenzyme A → Proton + Nicotinamide Adenine Dinucleotide - Reduced + 3-Oxoundecanoyl Coenzyme A  (mitochondrion)
   Genes: HSD17B10 or HADHA or HADH

296. Acetyl Coenzyme A C-Acyltransferase (HMR_3193), EC 2.3.1.16, 1.1.1.211
   Coenzyme A + 3-Oxoundecanoyl Coenzyme A → Acetyl Coenzyme A + Nonanoyl Coenzyme A  (mitochondrion)
   Genes: HADHA or HADHB or ACAA2

297. Medium-Chain Acyl Coenzyme A Dehydrogenase (HMR_3194), EC 1.3.8.7, 1.3.99.-
   Flavin Adenine Dinucleotide Oxidized + Nonanoyl Coenzyme A → Flavin Adenine Dinucleotide Reduced + (2E)-Nonenoyl Coenzyme A  (mitochondrion)
   Genes: ACADM or ACAD9

298. Enoyl Coenzyme A Hydratase (HMR_3195), EC 4.2.1.17
   Water + (2E)-Nonenoyl Coenzyme A → 3-Hydroxynonanoyl Coenzyme A  (mitochondrion)
   Genes: HADHA or ECHS1

299. 3-Hydroxyacyl Coenzyme A Dehydrogenase (HMR_3196), EC 1.1.1.35, 1.1.1.211
   Nicotinamide Adenine Dinucleotide + 3-Hydroxynonanoyl Coenzyme A → Proton + Nicotinamide Adenine Dinucleotide - Reduced + 3-Oxononanoyl Coenzyme A  (mitochondrion)
   Genes: HSD17B10 or HADHA or HADH

300. Acetyl Coenzyme A C-Acyltransferase (HMR_3197), EC 2.3.1.16, 1.1.1.211
   Coenzyme A + 3-Oxononanoyl Coenzyme A → Acetyl Coenzyme A + Heptanoyl Coenzyme A  (mitochondrion)
   Genes: HADHA or HADHB or ACAA2

301. Medium-Chain Acyl Coenzyme A Dehydrogenase (HMR_3198), EC 1.3.8.7, 1.3.99.-
   Flavin Adenine Dinucleotide Oxidized + Heptanoyl Coenzyme A → Flavin Adenine Dinucleotide Reduced + (2E)-Heptenoyl Coenzyme A  (mitochondrion)
   Genes: ACADM or ACAD9

302. Enoyl Coenzyme A Hydratase (HMR_3199), EC 4.2.1.17
   Water + (2E)-Heptenoyl Coenzyme A → 3-Hydroxyheptanoyl Coenzyme A  (mitochondrion)
   Genes: HADHA or ECHS1

303. 3-Hydroxyacyl Coenzyme A Dehydrogenase (HMR_3200), EC 1.1.1.35, 1.1.1.211
   Nicotinamide Adenine Dinucleotide + 3-Hydroxyheptanoyl Coenzyme A → Proton + Nicotinamide Adenine Dinucleotide - Reduced + 3-Oxoheptanoyl Coenzyme A  (mitochondrion)
   Genes: HSD17B10 or HADHA or HADH

304. Acetyl Coenzyme A C-Acyltransferase (HMR_3201), EC 2.3.1.16, 1.1.1.211
   Coenzyme A + 3-Oxoheptanoyl Coenzyme A → Acetyl Coenzyme A + Pentanoyl Coenzyme A  (mitochondrion)
   Genes: HADHA or HADHB or ACAA2

305. 2-Methyl-Branched-Chain-Enoyl Coenzyme A Reductase (HMR_3202), EC 1.3.8.5
   Flavin Adenine Dinucleotide Oxidized + Pentanoyl Coenzyme A → Flavin Adenine Dinucleotide Reduced + (2E)-Pentenoyl Coenzyme A  (mitochondrion)
   Genes: ACADSB

306. Enoyl Coenzyme A Hydratase (HMR_3203), EC 4.2.1.17
   Water + (2E)-Pentenoyl Coenzyme A → 3-Hydroxypentanoyl Coenzyme A  (mitochondrion)
   Genes: HADHA or ECHS1

307. 3-Hydroxyacyl Coenzyme A Dehydrogenase (HMR_3204), EC 1.1.1.35, 1.1.1.211
   Nicotinamide Adenine Dinucleotide + 3-Hydroxypentanoyl Coenzyme A → Proton + Nicotinamide Adenine Dinucleotide - Reduced + 3-Oxopentanoyl Coenzyme A  (mitochondrion)
   Genes: HSD17B10 or HADHA or HADH

308. Acetyl Coenzyme A C-Acyltransferase (HMR_3205), EC 2.3.1.16, 1.1.1.211
   Coenzyme A + 3-Oxopentanoyl Coenzyme A → Acetyl Coenzyme A + Propanoyl Coenzyme A  (mitochondrion)
   Genes: HADHA or HADHB or ACAA2

309. Beta Oxidation of Fatty Acid (FAOXC183806m), EC 4.2.1.74
   5 Water + 2 Oxygen + 5 Nicotinamide Adenine Dinucleotide + 5 Coenzyme A + Gamma-Linolenoyl Coenzyme A → 5 Proton + 5 Nicotinamide Adenine Dinucleotide - Reduced + 5 Acetyl Coenzyme A + 2 Hydrogen Peroxide + Octanoyl Coenzyme A (N-C8:0 Coenzyme A)  (mitochondrion)
   Genes: ACADM or ACADS
   Note: _5 rounds of beta ox, 3 degrees loss of saturation -> only 2 fad oxidized to fadh2 - in peroxisome, no fad, 1ste set of beta-ox is by acyl-coa oxidase (passes electrons directly to o2 -> h2o2) peroxisomal (very long chain FA) c18:3,n-6 -> c8:0, 4 step FAO lumped for 2 rounds  also includes EC 1.1.1.35, 1.1.1.211, 1.3.3.6, 4.2.1.17, 4.2.1.74 NJ

310. Fatty Acid Beta Oxidation (C18:3->C16:3), Mitochondrial (FAOXC183C163Gm)
   Water + Nicotinamide Adenine Dinucleotide + Coenzyme A + Flavin Adenine Dinucleotide Oxidized + Gamma-Linolenoyl Coenzyme A → Proton + Nicotinamide Adenine Dinucleotide - Reduced + Acetyl Coenzyme A + Flavin Adenine Dinucleotide Reduced + 4,7,10-Hexadecatrienoyl Coenzyme A  (mitochondrion)
   Genes: ACADVL and HADHA and HADHB
   Evidence: PMID 20195903, 20490924

311. Fatty Acid Beta Oxidation (C16:3->C16:4), Mitochondrial (FAOXC163C164Gm)
   Flavin Adenine Dinucleotide Oxidized + 4,7,10-Hexadecatrienoyl Coenzyme A → Flavin Adenine Dinucleotide Reduced + 2,4,7,10-Hexadecatetraenoyl Coenzyme A  (mitochondrion)
   Genes: ACADVL

312. Fatty Acid Beta Oxidation (C16:4->C16:3), Mitochondrial (FAOXC164GC163m)
   Proton + Nicotinamide Adenine Dinucleotide Phosphate - Reduced + 2,4,7,10-Hexadecatetraenoyl Coenzyme A → Nicotinamide Adenine Dinucleotide Phosphate + 3,7,10-Hexadecatrienoyl Coenzyme A  (mitochondrion)
   Genes: DECR1
   Evidence: PMID 7818482

313. Isomerization (C16:3), Mitochondrial (FAOXC163Gm)
   3,7,10-Hexadecatrienoyl Coenzyme A → 2,7,10-Hexadecatrienoyl Coenzyme A  (mitochondrion)
   Genes: ECI1

314. Fatty Acid Beta Oxidation (C16:3->C14:2), Mitochondrial (FAOXC163GC142m)
   Water + Nicotinamide Adenine Dinucleotide + Coenzyme A + 2,7,10-Hexadecatrienoyl Coenzyme A → Proton + Nicotinamide Adenine Dinucleotide - Reduced + Acetyl Coenzyme A + 5,8-Tetradecadienoyl Coenzyme A  (mitochondrion)
   Genes: HADHA and HADHB
   Evidence: PMID 20195903, 20490924

315. Fatty Acid Beta Oxidation (C14:2->C12:2), Mitochondrial (FAOXC142C122m)
   Water + Nicotinamide Adenine Dinucleotide + Coenzyme A + Flavin Adenine Dinucleotide Oxidized + 5,8-Tetradecadienoyl Coenzyme A → Proton + Nicotinamide Adenine Dinucleotide - Reduced + Acetyl Coenzyme A + Flavin Adenine Dinucleotide Reduced + 3,6-Dodecadienoyl Coenzyme A  (mitochondrion)
   Genes: ACADVL and HADHA and HADHB
   Evidence: PMID 20195903, 20490924

316. Isomerization (C12:2), Mitochondrial (FAOXC122m)
   3,6-Dodecadienoyl Coenzyme A → 2,6-Dodecadienoyl Coenzyme A  (mitochondrion)
   Genes: ECI1
   Note: delta3-cis/trans-->delta2-trans-enoyl coA isomerase enzyme catalyzes this reaction in mitochondria.

317. Fatty Acid Beta Oxidation (C12:2->C10:1), Mitochondrial (FAOXC122C101m)
   Water + Nicotinamide Adenine Dinucleotide + Coenzyme A + 2,6-Dodecadienoyl Coenzyme A → Proton + Nicotinamide Adenine Dinucleotide - Reduced + Acetyl Coenzyme A + 4-Decenoyl Coenzyme A  (mitochondrion)
   Genes: ECHS1 and HADH and ACAA2
   Evidence: PMID 20195903, 20490924
   Note: one cycle of beta oxidation occurs in mitochondria

318. Beta Oxidation of Fatty Acid (FAOXC183803m), EC 4.2.1.74
   5 Water + 5 Nicotinamide Adenine Dinucleotide + 5 Coenzyme A + 2 Flavin Adenine Dinucleotide Oxidized + Alpha-Linolenoyl Coenzyme A → 5 Proton + 5 Nicotinamide Adenine Dinucleotide - Reduced + 5 Acetyl Coenzyme A + 2 Flavin Adenine Dinucleotide Reduced + Octanoyl Coenzyme A (N-C8:0 Coenzyme A)  (mitochondrion)
   Genes: ACADM or ACADS
   Note: c18:3, n-3 -> c8:0 - 5 rounds of beta ox, lose 3 degrees of unsat - only 2 fad oxidized 4 step FAO lumped also includes EC 1.1.1.35, 1.1.1.211, 1.3.3.6, 4.2.1.17, 4.2.1.74 NJ

319. Fatty Acid Beta Oxidation (C18:3->C16:3), Mitochondrial (FAOXC183C163m)
   Water + Nicotinamide Adenine Dinucleotide + Coenzyme A + Flavin Adenine Dinucleotide Oxidized + Alpha-Linolenoyl Coenzyme A → Proton + Nicotinamide Adenine Dinucleotide - Reduced + Acetyl Coenzyme A + Flavin Adenine Dinucleotide Reduced + 7,10,13-Hexadecatrienoyl Coenzyme A  (mitochondrion)
   Genes: ACADVL and HADHA and HADHB
   Evidence: PMID 20195903, 20490924
   Note: mitochondrial beta oxidation

320. Fatty Acid Beta Oxidation (C16:3->C14:3), Mitochondrial (FAOXC163C143m)
   Water + Nicotinamide Adenine Dinucleotide + Coenzyme A + Flavin Adenine Dinucleotide Oxidized + 7,10,13-Hexadecatrienoyl Coenzyme A → Proton + Nicotinamide Adenine Dinucleotide - Reduced + Acetyl Coenzyme A + Flavin Adenine Dinucleotide Reduced + 5,8,11-Tetradecatrienoyl Coenzyme A  (mitochondrion)
   Genes: ACADVL and HADHA and HADHB
   Evidence: PMID 20195903, 20490924

321. Hydrolysis of 7, 10, 13-Hexadecatrienoylcoa to 7, 10, 13-Hexadecatrienoic Acid (HEXDTRm), EC 3.1.2.2
   Water + 7,10,13-Hexadecatrienoyl Coenzyme A → Proton + Coenzyme A + (Z,Z,Z)-7,10,13-Hexadecatrienoic Acid  (mitochondrion)
   Genes: ACOT2 or ACOT7 or ACOT8 or ACOT13
   Evidence: PMID 11755680
   Note: Acyl-CoA thioesterases are a group of enzymes that catalyze the hydrolysis of acyl-CoAs to the free fatty acid and coenzyme A (CoASH), providing the potential to regulate intracellular levels of acyl-CoAs, free fatty acids and CoASH. These enzymes are localized in almost all cellular compartments such as endoplasmic reticulum, cytosol, mitochondrial and peroxisomes. Acyl-CoA thioesterases are highly regulated by peroxisome proliferator-activated receptors (PPARs), and other nutritional factors, which has led to the conclusion that they are involved in lipid metabolism. Cellular locations of th

322. Enoyl Coenzyme A Hydratase (HMR_3426), EC 4.2.1.17, 1.1.1.35, 1.1.1.211, 1.3.8.7, 1.3.8.8, 1.3.8.9, 2.3.1.16
   8 Water + 8 Nicotinamide Adenine Dinucleotide + 8 Coenzyme A + 5 Flavin Adenine Dinucleotide Oxidized + Alpha-Linolenoyl Coenzyme A → 8 Proton + 8 Nicotinamide Adenine Dinucleotide - Reduced + 9 Acetyl Coenzyme A + 5 Flavin Adenine Dinucleotide Reduced  (mitochondrion)
   Genes: ACAA1 or HSD17B10 or ACADVL or HADHA or ACADL or ACADM or ECHS1 or HADHB or HADH or ACAA2 or ACAD9

323. Beta Oxidation of Fatty Acid (FAOXC182806m), EC 4.2.1.74
   5 Water + 5 Nicotinamide Adenine Dinucleotide + 5 Coenzyme A + 3 Flavin Adenine Dinucleotide Oxidized + Linoleic Coenzyme A → 5 Proton + 5 Nicotinamide Adenine Dinucleotide - Reduced + 5 Acetyl Coenzyme A + 3 Flavin Adenine Dinucleotide Reduced + Octanoyl Coenzyme A (N-C8:0 Coenzyme A)  (mitochondrion)
   Genes: ACADM or ACADS
   Note: c18:2,n-6 -> c8:0 - 5 rounds of beta ox, lose 2 degrees of unsat - only 3 fad oxidized 4 step FAO lumped also includes EC 1.1.1.35, 1.1.1.211, 1.3.3.6, 4.2.1.17, 4.2.1.74 NJ

324. RE1516M, EC 1.3.99.13
   Flavin Adenine Dinucleotide Oxidized + Linoleic Coenzyme A ⇌ Flavin Adenine Dinucleotide Reduced + Trans,Cis,Cis-2,9,12-Octadecatrienoyl Coenzyme A  (mitochondrion)
   Genes: ACADL or ACOX1
   Evidence: PMID 10407780, 11356167, 8973539

325. Enoyl Coenzyme A Hydratase (RE1523M), EC 4.2.1.17
   Water + Trans,Cis,Cis-2,9,12-Octadecatrienoyl Coenzyme A ⇌ (3S)-3-Hydroxylinoleoyl Coenzyme A  (mitochondrion)
   Genes: ECHS1 or HADHA or EHHADH or HADHB
   Evidence: PMID 10407780, 7923814, 9568246, 9920399

326. 3-Hydroxyacyl Coenzyme A Dehydrogenase (RE0512M), EC 1.1.1.35
   Nicotinamide Adenine Dinucleotide + (3S)-3-Hydroxylinoleoyl Coenzyme A → Proton + Nicotinamide Adenine Dinucleotide - Reduced + 3-Oxolinoleoyl Coenzyme A  (mitochondrion)
   Genes: HADHA or HSD17B4 or EHHADH or HADH or HSD17B10 or HADHB
   Evidence: PMID 7846063

327. Fatty Acid Beta Oxidation (C18:2->C16:2), Mitochondrial (FAOXC182C162m)
   Water + Nicotinamide Adenine Dinucleotide + Coenzyme A + Flavin Adenine Dinucleotide Oxidized + Linoleic Coenzyme A → Proton + Nicotinamide Adenine Dinucleotide - Reduced + Acetyl Coenzyme A + Flavin Adenine Dinucleotide Reduced + 7,10-Hexadecadienoyl Coenzyme A  (mitochondrion)
   Genes: ACADVL and HADHA and HADHB
   Note: "the dehydrogenase action can also be catalyzed by ACAD9 gene(Biochemical and Biophysical Research Communications,Volume 297, Issue 4, 4 October 2002, Pages 1033-1042)."

328. Fatty Acid Beta Oxidation (C16:2->C14:2), Mitochondrial (FAOXC162C142m)
   Water + Nicotinamide Adenine Dinucleotide + Coenzyme A + Flavin Adenine Dinucleotide Oxidized + 7,10-Hexadecadienoyl Coenzyme A → Proton + Nicotinamide Adenine Dinucleotide - Reduced + Acetyl Coenzyme A + Flavin Adenine Dinucleotide Reduced + 5,8-Tetradecadienoyl Coenzyme A  (mitochondrion)
   Genes: ACADVL and HADHA and HADHB
   Evidence: PMID 20195903, 20490924

329. Fatty Acid Beta Oxidation (C18:2->C18:2Oh), Mitochondrial (FAOXC182C182OHm)
   Water + Flavin Adenine Dinucleotide Oxidized + Linoleic Coenzyme A → Flavin Adenine Dinucleotide Reduced + 3-Hydroxyoctadecadienoyl Coenzyme A  (mitochondrion)
   Genes: ACADVL and HADHA
   Evidence: PMID 9510849

330. Transport of 3-Hydroxyoctadecadienoyl Coenzyme A from Mitochondria into Cytosol (OCTDEC2ACBP)
   3-Hydroxyoctadecadienoyl Coenzyme A [mitochondrion] ⇌ 3-Hydroxyoctadecadienoyl Coenzyme A [cytosol]
   Genes: DBI
   Evidence: PMID 20511713, 11859412, 16908521, 8001684
   Note: acyl coA binding protein is localized in cytosol, nucelus, golgi, E.R., mitochondrial inter memebrane space. In mitochondria its released when the integrity of the organelle is compromised. It has wide role in lipid metabolism, also acts as a coA transporter between different cellular compartments. can transport accumulated acyl coAs from cutosol into mitochondria for beta oxidation or into cytosol for either transport into other compartemnts or for elliciting signalling cascades.

331. Beta Oxidation of Fatty Acid (FAOXC18280m), EC 4.2.1.74
   5 Water + 5 Nicotinamide Adenine Dinucleotide + 5 Coenzyme A + 3 Flavin Adenine Dinucleotide Oxidized + (6Z,9Z)-Octadecadienoyl Coenzyme A → 5 Proton + 5 Nicotinamide Adenine Dinucleotide - Reduced + 5 Acetyl Coenzyme A + 3 Flavin Adenine Dinucleotide Reduced + Octanoyl Coenzyme A (N-C8:0 Coenzyme A)  (mitochondrion)
   Genes: ACADM or ACADS
   Note: c18:2, transe -> c8:0 - 5 rounds of beta ox, lose 2 degrees of unsat - only 3 fad oxidized 4 step FAO lumped also includes EC 1.1.1.35, 1.1.1.211, 1.3.3.6, 4.2.1.17, 4.2.1.74 NJ

332. Fatty Acid Beta Oxidation Trans (C18:2->C16:2), Mitochondrial (FAOXTC182TC162m)
   Water + Nicotinamide Adenine Dinucleotide + Coenzyme A + Flavin Adenine Dinucleotide Oxidized + (6Z,9Z)-Octadecadienoyl Coenzyme A → Proton + Nicotinamide Adenine Dinucleotide - Reduced + Acetyl Coenzyme A + Flavin Adenine Dinucleotide Reduced + Trans7,10-Hexadecadienoyl Coenzyme A  (mitochondrion)
   Genes: ACADVL and HADHA and HADHB
   Evidence: PMID 20195903, 20490924
   Note: mitochondrial beta oxidation

333. Fatty Acid Beta Oxidation (C16:2->C16:2Oh), Mitochondrial (FAOXC162C162OHm)
   Water + Flavin Adenine Dinucleotide Oxidized + Trans7,10-Hexadecadienoyl Coenzyme A → Flavin Adenine Dinucleotide Reduced + 3-Hydroxy Trans7,10-Hexadecadienoyl Coenzyme A  (mitochondrion)
   Genes: ACADVL and HADHA
   Evidence: PMID 21281499

334. Transport of 3-Hydroxy Trans7, 10-Hexadecadienoylcoa from Mitochondria into Cytosol (C162ACBP)
   3-Hydroxy Trans7,10-Hexadecadienoyl Coenzyme A [mitochondrion] ⇌ 3-Hydroxy Trans7,10-Hexadecadienoyl Coenzyme A [cytosol]
   Genes: DBI
   Evidence: PMID 20511713, 11859412, 16908521, 8001684
   Note: acyl coA binding protein is localized in cytosol, nucelus, golgi, E.R., mitochondrial inter memebrane space. In mitochondria its released when the integrity of the organelle is compromised. It has wide role in lipid metabolism, also acts as a coA transporter between different cellular compartments. can transport accumulated acyl coAs from cutosol into mitochondria for beta oxidation or into cytosol for either transport into other compartemnts or for elliciting signalling cascades.

335. Fatty Acid Beta Oxidation Trans (C16:2->C14:2), Mitochondrial (FAOXTC162TC142m)
   Water + Nicotinamide Adenine Dinucleotide + Coenzyme A + Flavin Adenine Dinucleotide Oxidized + Trans7,10-Hexadecadienoyl Coenzyme A → Proton + Nicotinamide Adenine Dinucleotide - Reduced + Acetyl Coenzyme A + Flavin Adenine Dinucleotide Reduced + Trans5,8Tetradecadienoyl Coenzyme A  (mitochondrion)
   Genes: ACADVL and HADHA and HADHB
   Evidence: PMID 20195903, 20490924
   Note: mitochondrial beta oxidation

336. Fatty Acid Beta Oxidation (C14:2->C14:2Oh), Mitochondrial (FAOXC142C142OHm)
   Water + Flavin Adenine Dinucleotide Oxidized + Trans5,8Tetradecadienoyl Coenzyme A → Flavin Adenine Dinucleotide Reduced + 3-Hydroxy Trans5,8Tetradecadienoyl Coenzyme A  (mitochondrion)
   Genes: ACADVL and HADHA
   Evidence: PMID 21281499

337. Transport of 3-Hydroxytetradeca Dienoyl Coenzyme A from Mitochondria into Cytosol (C142ACBP)
   3-Hydroxy Trans5,8Tetradecadienoyl Coenzyme A [mitochondrion] ⇌ 3-Hydroxy Trans5,8Tetradecadienoyl Coenzyme A [cytosol]
   Genes: DBI
   Evidence: PMID 20511713, 11859412, 16908521, 8001684
   Note: acyl coA binding protein is localized in cytosol, nucelus, golgi, E.R., mitochondrial inter memebrane space. In mitochondria its released when the integrity of the organelle is compromised. It has wide role in lipid metabolism, also acts as a coA transporter between different cellular compartments. can transport accumulated acyl coAs from cutosol into mitochondria for beta oxidation or into cytosol for either transport into other compartemnts or for elliciting signalling cascades.

338. Fatty Acid Beta Oxidation Trans (C14:2->C12:2), Mitochondrial (FAOXTC142TC122m)
   Water + Nicotinamide Adenine Dinucleotide + Coenzyme A + Flavin Adenine Dinucleotide Oxidized + Trans5,8Tetradecadienoyl Coenzyme A → Proton + Nicotinamide Adenine Dinucleotide - Reduced + Acetyl Coenzyme A + Flavin Adenine Dinucleotide Reduced + Trans3,6Dodecadienoyl Coenzyme A  (mitochondrion)
   Genes: ACADVL and HADHA and HADHB
   Evidence: PMID 20195903, 20490924
   Note: mitochondrial beta oxidation

339. Isomerization Trans (C12:2), Mitochondrial (FAOXTC122m)
   Trans3,6Dodecadienoyl Coenzyme A → Trans2,6Dodecadienoyl Coenzyme A  (mitochondrion)
   Genes: ECI1
   Note: cis-delta3->trans-delta2 isomerase

340. Fatty Acid Beta Oxidation Trans (C12:2->C10:1), Mitochondrial (FAOXTC122TC101m)
   Water + Nicotinamide Adenine Dinucleotide + Coenzyme A + Trans2,6Dodecadienoyl Coenzyme A → Proton + Nicotinamide Adenine Dinucleotide - Reduced + Acetyl Coenzyme A + Trans4Decenoyl Coenzyme A  (mitochondrion)
   Genes: ECHS1 and HADH and ACAA2
   Evidence: PMID 20195903, 20490924
   Note: mitochondrial beta oxidation

341. Fatty Acid Beta Oxidation Trans (C10:1->C10:2), Mitochondrial (FAOXTC101TC102m)
   Flavin Adenine Dinucleotide Oxidized + Trans4Decenoyl Coenzyme A → Flavin Adenine Dinucleotide Reduced + Cis2Trans4Decadienoyl Coenzyme A  (mitochondrion)
   Genes: ACADM
   Evidence: PMID 15337167
   Note: first cycle of mitochondrial beta oxidation.

342. Fatty Acid Beta Oxidation Trans (C10:2->C10:1), Mitochondrial (FAOXTC102C101m)
   Proton + Nicotinamide Adenine Dinucleotide Phosphate - Reduced + Cis2Trans4Decadienoyl Coenzyme A → Nicotinamide Adenine Dinucleotide Phosphate + 3-Decenoyl Coenzyme A  (mitochondrion)
   Genes: DECR1
   Evidence: PMID 7818482
   Note: 2,4-dienoyl coA reductase

343. Hydrolysis of Trans7, 10-Hexadecadienoylcoa to 7Z, 10Z-Hexadecadienoic Acid (THEXDDm), EC 3.1.2.2
   Water + Trans7,10-Hexadecadienoyl Coenzyme A → Proton + Coenzyme A + 7Z,10Z-Hexadecadienoic Acid  (mitochondrion)
   Genes: ACOT2 or ACOT7 or ACOT8 or ACOT13
   Evidence: PMID 11755680
   Note: Acyl-CoA thioesterases are a group of enzymes that catalyze the hydrolysis of acyl-CoAs to the free fatty acid and coenzyme A (CoASH), providing the potential to regulate intracellular levels of acyl-CoAs, free fatty acids and CoASH. These enzymes are localized in almost all cellular compartments such as endoplasmic reticulum, cytosol, mitochondrial and peroxisomes. Acyl-CoA thioesterases are highly regulated by peroxisome proliferator-activated receptors (PPARs), and other nutritional factors, which has led to the conclusion that they are involved in lipid metabolism. Cellular locations of th

344. Enoyl Coenzyme A Hydratase (HMR_3409), EC 4.2.1.17, 1.1.1.35, 1.1.1.211, 1.3.8.7, 1.3.8.8, 1.3.8.9, 2.3.1.16
   8 Water + 8 Nicotinamide Adenine Dinucleotide + 8 Coenzyme A + 6 Flavin Adenine Dinucleotide Oxidized + (6Z,9Z)-Octadecadienoyl Coenzyme A → 8 Proton + 8 Nicotinamide Adenine Dinucleotide - Reduced + 9 Acetyl Coenzyme A + 6 Flavin Adenine Dinucleotide Reduced  (mitochondrion)
   Genes: ACAA1 or HSD17B10 or ACADVL or HADHA or ACADL or ACADM or ECHS1 or HADHB or HADH or ACAA2 or ACAD9

345. Beta Oxidation of Long Chain Fatty Acid (Odd Chain) (FAOXC170m), EC 1.3.99.3
   7 Water + 7 Nicotinamide Adenine Dinucleotide + 7 Coenzyme A + 7 Flavin Adenine Dinucleotide Oxidized + Heptadecanoyl Coenzyme A → 7 Proton + 7 Nicotinamide Adenine Dinucleotide - Reduced + 7 Acetyl Coenzyme A + Propanoyl Coenzyme A + 7 Flavin Adenine Dinucleotide Reduced  (mitochondrion)
   Genes: ACADM
   Evidence: PMID 2565344
   Note: by extension from even chain lumped FAO - should double-check stoich in future NJ

346. Fatty Acid Beta Oxidation (C17->C15), Mitochondrial (FAOXC17C15m)
   Water + Nicotinamide Adenine Dinucleotide + Coenzyme A + Flavin Adenine Dinucleotide Oxidized + Heptadecanoyl Coenzyme A → Proton + Nicotinamide Adenine Dinucleotide - Reduced + Acetyl Coenzyme A + Flavin Adenine Dinucleotide Reduced + Pentadecanoyl Coenzyme A  (mitochondrion)
   Genes: ACADVL and HADHA and HADHB
   Note: mitochondrial beta oxidation of odd chain fatty acids.after this it follows reaction no.80 untill the production of propanoyl coA,which after conversion to succinyl coA,enters TCA.

347. Dehydrogenation of Heptadecanoyl Coa (HPDECECOAm), EC 1.3.8.8
   Flavin Adenine Dinucleotide Oxidized + Heptadecanoyl Coenzyme A → Flavin Adenine Dinucleotide Reduced + Trans-Delta-2-Heptadecanoyl Coenzyme A  (mitochondrion)
   Genes: ACADL
   Note: beta oxidation of odd chain fatty acid by long chain acyl coA dehydrogenase

348. Hydrolysis of Heptadecenoyl Coa (HPDECEm), EC 3.1.2.2
   Water + Trans-Delta-2-Heptadecanoyl Coenzyme A → Proton + Coenzyme A + Trans-Delta-2-Heptadecanoic Acid  (mitochondrion)
   Genes: ACOT2 or ACOT7 or ACOT8 or ACOT13
   Evidence: PMID 11755680
   Note: Acyl-CoA thioesterases are a group of enzymes that catalyze the hydrolysis of acyl-CoAs to the free fatty acid and coenzyme A (CoASH), providing the potential to regulate intracellular levels of acyl-CoAs, free fatty acids and CoASH. These enzymes are localized in almost all cellular compartments such as endoplasmic reticulum, cytosol, mitochondrial and peroxisomes. Acyl-CoA thioesterases are highly regulated by peroxisome proliferator-activated receptors (PPARs), and other nutritional factors, which has led to the conclusion that they are involved in lipid metabolism. Cellular locations of th

349. Medium-Chain Acyl Coenzyme A Dehydrogenase (HMR_3178), EC 1.3.8.7, 1.3.8.8, 1.3.8.9, 1.3.99.-
   Flavin Adenine Dinucleotide Oxidized + Heptadecanoyl Coenzyme A → Flavin Adenine Dinucleotide Reduced + (2E)-Heptadecenoyl Coenzyme A  (mitochondrion)
   Genes: ACADVL or ACADL or ACADM or ACAD9

350. Enoyl Coenzyme A Hydratase (HMR_3179), EC 4.2.1.17
   Water + (2E)-Heptadecenoyl Coenzyme A → 3-Hydroxyheptadecanoyl Coenzyme A  (mitochondrion)
   Genes: HADHA or ECHS1

351. 3-Hydroxyacyl Coenzyme A Dehydrogenase (HMR_3180), EC 1.1.1.35, 1.1.1.211
   Nicotinamide Adenine Dinucleotide + 3-Hydroxyheptadecanoyl Coenzyme A → Proton + Nicotinamide Adenine Dinucleotide - Reduced + 3-Oxoheptadecanoyl Coenzyme A  (mitochondrion)
   Genes: HSD17B10 or HADHA or HADH

352. Acetyl Coenzyme A C-Acyltransferase (HMR_3181), EC 2.3.1.16, 1.1.1.211
   Coenzyme A + 3-Oxoheptadecanoyl Coenzyme A → Acetyl Coenzyme A + Pentadecanoyl Coenzyme A  (mitochondrion)
   Genes: HADHA or HADHB or ACAA2

353. Beta Oxidation Fatty Acid (FAOXC1811601m), EC 4.2.1.74
   5 Water + 5 Nicotinamide Adenine Dinucleotide + 5 Coenzyme A + 4 Flavin Adenine Dinucleotide Oxidized + (2E)-Octadecenoyl Coenzyme A → 5 Proton + 5 Nicotinamide Adenine Dinucleotide - Reduced + 5 Acetyl Coenzyme A + 4 Flavin Adenine Dinucleotide Reduced + Octanoyl Coenzyme A (N-C8:0 Coenzyme A)  (mitochondrion)
   Genes: ACADS or ACADM
   Note: _5 rounds of beta ox, 1 loss of degree of unsat -> 4 fad oxidized c18:1 -> c8:0 4 step FAO lumped for 2 rounds  also includes EC 1.1.1.35, 1.1.1.211, 1.3.3.6, 4.2.1.17, 4.2.1.74 NJ

354. Enoyl Coenzyme A Hydratase (HMR_3116), EC 4.2.1.17
   Water + (2E)-Octadecenoyl Coenzyme A → 3-Hydroxyoctadecanoyl Coenzyme A  (mitochondrion)
   Genes: HADHA or ECHS1

355. 3-Hydroxyacyl Coenzyme A Dehydrogenase (HMR_3117), EC 1.1.1.35, 1.1.1.211
   Nicotinamide Adenine Dinucleotide + 3-Hydroxyoctadecanoyl Coenzyme A → Proton + Nicotinamide Adenine Dinucleotide - Reduced + 3-Oxooctadecanoyl Coenzyme A  (mitochondrion)
   Genes: HSD17B10 or HADHA or HADH

356. Acetyl Coenzyme A C-Acyltransferase (HMR_3118), EC 2.3.1.16, 1.1.1.211
   Coenzyme A + 3-Oxooctadecanoyl Coenzyme A → Acetyl Coenzyme A + Palmitoyl Coenzyme A (N-C16:0 Coenzyme A)  (mitochondrion)
   Genes: HADHA or HADHB or ACAA2

357. Beta Oxidation of Long Chain Fatty Acid (FAOXC160), EC 1.3.99.3
   7 Water + 7 Nicotinamide Adenine Dinucleotide + 7 Coenzyme A + 7 Flavin Adenine Dinucleotide Oxidized + Palmitoyl Coenzyme A (N-C16:0 Coenzyme A) → 7 Proton + 7 Nicotinamide Adenine Dinucleotide - Reduced + 8 Acetyl Coenzyme A + 7 Flavin Adenine Dinucleotide Reduced  (mitochondrion)
   Genes: ACADM or ACADS
   Evidence: PMID 2565344, 3035565
   Note: TV Other enzymes: 1.3.3.6, 4.2.1.74, 4.2.1.17, 1.1.1.35, 1.1.1.211

358. Beta Oxidation of Long Chain Fatty Acid (FAOXC16080m), EC 4.2.1.74
   4 Water + 4 Nicotinamide Adenine Dinucleotide + 4 Coenzyme A + 4 Flavin Adenine Dinucleotide Oxidized + Palmitoyl Coenzyme A (N-C16:0 Coenzyme A) → 4 Proton + 4 Nicotinamide Adenine Dinucleotide - Reduced + 4 Acetyl Coenzyme A + 4 Flavin Adenine Dinucleotide Reduced + Octanoyl Coenzyme A (N-C8:0 Coenzyme A)  (mitochondrion)
   Genes: ACADS or ACADM
   Note: _4 rounds of beta ox c16:0 -> c8:0, 4 step FAO lumped for 2 rounds  also includes EC 1.1.1.35, 1.1.1.211, 1.3.3.6, 4.2.1.17, 4.2.1.74 NJ

359. Trans-Hexadec-2-Enoyl Coenzyme A Reductase (r0309), EC 1.3.1.38
   Nicotinamide Adenine Dinucleotide Phosphate + Palmitoyl Coenzyme A (N-C16:0 Coenzyme A) ⇌ Proton + Nicotinamide Adenine Dinucleotide Phosphate - Reduced + Trans-Hexadec-2-Enoyl Coenzyme A  (mitochondrion)
   Genes: PECR or MECR
   Evidence: PMID 12654921

360. Beta Oxidation Fatty Acid (FAOXC161802m), EC 4.2.1.74
   4 Water + 4 Nicotinamide Adenine Dinucleotide + 4 Coenzyme A + 3 Flavin Adenine Dinucleotide Oxidized + Trans-Hexadec-2-Enoyl Coenzyme A → 4 Proton + 4 Nicotinamide Adenine Dinucleotide - Reduced + 4 Acetyl Coenzyme A + 3 Flavin Adenine Dinucleotide Reduced + Octanoyl Coenzyme A (N-C8:0 Coenzyme A)  (mitochondrion)
   Genes: ACADM or ACADS
   Note: _4 rounds of beta ox, 1 loss of degree of unsat -> only 3 fad oxidized c16:1 -> c8:0 4 step FAO lumped for 2 rounds  also includes EC 1.1.1.35, 1.1.1.211, 1.3.3.6, 4.2.1.17, 4.2.1.74 NJ

361. Palmitoyl Coenzyme A:Oxygen 2-Oxidoreductase (r0310), EC 1.3.99.3
   Palmitoyl Coenzyme A (N-C16:0 Coenzyme A) + Ubiquinone-10 → Trans-Hexadec-2-Enoyl Coenzyme A + Ubiquinol-10  (mitochondrion)
   Genes: ACADVL or ACOX3 or ACADL or ACADM or ACOX1
   Evidence: PMID 17603022, 1774065, 3597357, 6240978, 7876265

362. Fatty Acid Beta Oxidation (C16->C14), Mitochondrial (FAOXC16C14m)
   Water + Nicotinamide Adenine Dinucleotide + Coenzyme A + Flavin Adenine Dinucleotide Oxidized + Palmitoyl Coenzyme A (N-C16:0 Coenzyme A) → Proton + Nicotinamide Adenine Dinucleotide - Reduced + Acetyl Coenzyme A + Flavin Adenine Dinucleotide Reduced + Myristoyl Coenzyme A  (mitochondrion)
   Genes: ACADVL and HADHA and HADHB
   Evidence: PMID 20195903, 20490924
   Note: mitochondrial beta oxidation

363. Fatty Acid Beta Oxidation (C16->C16Oh), Mitochondrial (FAOXC16C16OHm)
   Water + Flavin Adenine Dinucleotide Oxidized + Palmitoyl Coenzyme A (N-C16:0 Coenzyme A) → Flavin Adenine Dinucleotide Reduced + 3-Hydroxyhexadecanoyl Coenzyme A  (mitochondrion)
   Genes: ACADVL and HADHA
   Evidence: PMID 9510849